Organism: Homo sapiens

Regulation collected from pathway and interaction resources:
- RPS27A+UBA1 complex activates [this gene product] [SIGNOR; PMID 34199813]
- RPS27A+UBA6 complex activates [this gene product] [SIGNOR; PMID 34199813]
- UBA1+UBA52 complex activates [this gene product] [SIGNOR; PMID 34199813]
- UBA1+UBB complex activates [this gene product] [SIGNOR; PMID 34199813]
- UBA1+UBC complex activates [this gene product] [SIGNOR; PMID 34199813]
- UBA52+UBA6 complex activates [this gene product] [SIGNOR; PMID 34199813]
- UBA6+UBB complex activates [this gene product] [SIGNOR; PMID 34199813]
- UBA6+UBC complex activates [this gene product] [SIGNOR; PMID 34199813]
- AR (Androgen receptor) regulates transcription of [this gene product] [HTRIdb; PMID 20610535]

Intercellular roles and location: intracellular

Target: UBE2U
Identifier: Q5VVX9
Protein name: Ubiquitin-conjugating enzyme E2 U